Possible Homo sapiens genes, matched automatically to the figure's text: CUX1, VDAC2, PRKCA, PRKCE, PRKCG, PRKCH, PRKCQ, PRKCB, PRKCD, PRKCI, PRKCZ, PRKD3

Caption: Model of LCDV entry via the caveolae-mediated endocytosis pathway facilitated by viral receptors. Solid arrow represented the LCDV entry steps has been proved in the present study, and dotted arrow represented potential steps basing on other published research.
Paper: Lymphocystis Disease Virus (Iridoviridae) Enters Flounder (Paralichthys olivaceus) Gill Cells via a Caveolae-Mediated Endocytosis Mechanism Facilitated by Viral Receptors. Xiuzhen Sheng, et al. Int J Mol Sci. 2020 Jul;21(13):4722. PMC7370161, F12
Pathway figure: LCDV entry via the caveolae-mediated endocytosis pathway facilitated by viral receptors
